microRNA: hsa-miR-548c-3p
Species: Homo sapiens
Database: miRTarBase
Content: experimentally tested microRNA to target interactions; genes are those of the organism named

Repressed targets with strong evidence (2):
- ITGAV (integrin subunit alpha V): Luciferase reporter assay, qRT-PCR, Western blot; PMID 27310302
- TWIST1 (twist family bHLH transcription factor 1): Luciferase reporter assay, Western blot; PMID 26762267

Weak evidence from HITS-CLIP, PMID 19536157 (18):
ANAPC1, BMPR2, FAM91A1, GPR75, KCNJ6, LRATD1, MPLKIP, MSANTD3-TMEFF1, NCKAP1, NR4A2, PTGIS, SDAD1, SESTD1, SLC15A4, SPRTN, TMEFF1, ZBTB39, ZNF394

Weak evidence from HITS-CLIP, PMID 21572407 (10):
AXL, CDC6, CFAP97D1, GK5, KCNB1, LIX1L, NUDT4, PPFIBP1, SIRAL2, TSPAN1

Weak evidence from HITS-CLIP, PMID 23313552 (56):
ACAD8, ADIPOR2, APOC3, B4GALT7, BAHD1, CARD8, CLN8, CPS1, DCAF16, DCTN3, DHX36, DNA2, DUSP2, EMC10, EMP2, EXOSC6, FAM234B, FAM241A, FOXJ3, FRRS1, GLP2R, HASPIN, ICOSLG, IFNLR1, KLF2,
LAX1, LRTOMT, LSG1, MAP1LC3B, MITF, NLRC3, NOA1, NT5DC3, NUP205, PURB, RDH13, RNF207, SAMD15, SCAMP4, SCUBE3, SLC11A2, SLC5A5, SMU1, TAF8, TASOR, TBL1XR1, TIAL1, TMEM127, TNPO3, TVP23C,
UBXN7, ZNF528, ZNF574, ZNF581, ZNF708, ZNF845

Weak evidence from HITS-CLIP, PMID 23706177 (2):
CPA4, DIP2A

Weak evidence from HITS-CLIP, PMID 23824327 (98):
AQR, AR, ATF7IP2, ATP5F1A, BMPR1B, CACNG2, CCDC80, CD55, CEP85L, CERS6, CHD9, CLDN1, CLIC5, COA4, COL4A4, CPT1B, DRAM2, DRC2, EIF4G3, ELMOD2, ELOVL4, EXOC5, FAM53B, FAXC, FBXO25,
FGF5, GALC, GALNT1, GALNT5, GATAD2A, GDPD1, GJB7, GNA14, GPR135, GSK3B, HCFC2, HS3ST1, HS3ST5, IFNB1, IGSF9B, KCNJ13, KCNN3, KCTD7, LAMP2, LZIC, MAT2A, MCOLN3, MRRF, NAA15, NAGS,
NEDD1, NUP214, OLA1, PAK4, PAOX, PARG, PARVB, PCSK7, PDCD11, PHF21A, PIK3C2B, PIP4K2A, PIP4P2, PRDM10, PRDM2, PROK2, PTGES3L, PTPRJ, REL, SCN1A, SEMA5A, SEPSECS, SETD5, SH3BP2, SIN3A,
SLC25A2, SNAI2, SNTG1, SP4, SPOP, SRPK2, SRSF1, SRSF2, ST6GALNAC3, STYX, TBL2, TNFRSF21, TNRC6B, TRMT9B, TTC28, ZBTB26, ZBTB33, ZMYM6, ZNF28, ZNF319, ZNF587B, ZNF792, ZNF99

Weak evidence from HITS-CLIP, PMID 24906430 (1):
- GIMAP1 (GTPase, IMAP family member 1)

Weak evidence from HITS-CLIP, PMID 27418678 (4):
- CD2AP (CD2 associated protein)
- DHX33 (DEAH-box helicase 33)
- SON (SON DNA and RNA binding protein)
- COPS7B (COP9 signalosome subunit 7B)

Weak evidence from HITS-CLIP, PMID 28735896 (1):
NFATC3

Weak evidence from PAR-CLIP, HITS-CLIP, PMID 21572407 (2):
COXFA4L3, NUP37

Weak evidence from PAR-CLIP, PMID 20371350 (42):
SIX1, ZNF711, DAZAP2, NOLC1, LMNB1, TNIP2, CCNT1, STAT2, RPL24, GTF2E1, FOXO3, SDE2, PDCD4, TMCC1, HMGB2, PTMA, ZNF813, ATP13A3, HNRNPAB, PAXBP1, PTCH1, SLC3A2, UBE2N, RANBP1, LEPROT,
SLC6A8, CRLF3, SKP2, NBPF12, CACNA1A, ZNF562, YTHDF1, CPSF6, NUCKS1, NFIB, USP15, SCD, PHAX, GGA2, CBX2, ABT1, ATF7IP

Weak evidence from PAR-CLIP, PMID 21572407 (57):
- PPP1CB (protein phosphatase 1 catalytic subunit beta)
- CDCA4 (cell division cycle associated 4)
- LRIG3 (leucine rich repeats and immunoglobulin like domains 3)
- GNPTAB (N-acetylglucosamine-1-phosphate transferase subunits alpha and beta)
- CLIP4 (CAP-Gly domain containing linker protein family member 4)
- DNAJC28 (DnaJ heat shock protein family (Hsp40) member C28)
- EIF2S1 (eukaryotic translation initiation factor 2 subunit alpha)
- SH3RF2 (SH3 domain containing ring finger 2)
- IGF1R (insulin like growth factor 1 receptor)
- EML4 (EMAP like 4)
- FKBP1A (FKBP prolyl isomerase 1A)
- PNRC2 (proline rich nuclear receptor coactivator 2)
- PLAAT3 (phospholipase A and acyltransferase 3)
- SPCS3 (signal peptidase complex subunit 3)
- PANK1 (pantothenate kinase 1)
- GPBP1L1 (GC-rich promoter binding protein 1 like 1)
- SFTPA1 (surfactant protein A1)
- CCND2 (cyclin D2)
- EPB41L3 (erythrocyte membrane protein band 4.1 like 3)
- MZT1 (mitotic spindle organizing protein 1)
- TM9SF3 (transmembrane 9 superfamily member 3)
- NAA30 (N-alpha-acetyltransferase 30, NatC catalytic subunit)
- NPTN (neuroplastin)
- ZNF280B (zinc finger protein 280B)
- RPL32 (ribosomal protein L32)
- CNN3 (calponin 3)
- IGF2BP3 (insulin like growth factor 2 mRNA binding protein 3)
- CCT4 (chaperonin containing TCP1 subunit 4)
- TGFBR2 (transforming growth factor beta receptor 2)
- GIGYF1 (GRB10 interacting GYF protein 1)
- TJP1 (tight junction protein 1)
- ZNF805 (zinc finger protein 805)
- CDK6 (cyclin dependent kinase 6)
- GOLGA7 (golgin A7)
- CCT6A (chaperonin containing TCP1 subunit 6A)
- TRIAP1 (TP53 regulated inhibitor of apoptosis 1)
- PGK1 (phosphoglycerate kinase 1)
- ASB11 (ankyrin repeat and SOCS box containing 11)
- CDC27 (cell division cycle 27)
- DYNLL2 (dynein light chain LC8-type 2)
- EDEM1 (ER degradation enhancing alpha-mannosidase like protein 1)
- PTPRK (protein tyrosine phosphatase receptor type K)
- TLE3 (TLE family member 3, transcriptional corepressor)
- PDZD8 (PDZ domain containing 8)
- TMTC3 (transmembrane O-mannosyltransferase targeting cadherins 3)
- RBBP6 (RB binding protein 6, ubiquitin ligase)
- CANX (calnexin)
- SART3 (spliceosome associated factor 3, U4/U6 recycling protein)
- MCM4 (minichromosome maintenance complex component 4)
- MKLN1 (muskelin 1)
- EMC7 (ER membrane protein complex subunit 7)
- PNISR (PNN interacting serine and arginine rich protein)
- HNRNPU (heterogeneous nuclear ribonucleoprotein U)
- AGO3 (argonaute RISC catalytic component 3)
- BRWD1 (bromodomain and WD repeat domain containing 1)
- PEX26 (peroxisomal biogenesis factor 26)
- CBY1 (chibby 1, beta catenin antagonist)

Weak evidence from PAR-CLIP, PMID 22012620 (42):
CCSER2 HAUS3 UNKL PHAF1 NANOGNB TTLL5 ZNF552 BMP2K HOXA13 LDLR TLL2 CILK1 ELP3 ADSS2 SKP1 KCTD10 SIX4 TMEM44 PCNP UBE2W RAB8B NXT2 HEPH MAML3 NSUN7
TMEM220 SCN9A MAPK7 SNRPD1 PAK1 AFF4 HECW1 SEPTIN2 COL4A3 ZNF329 LRIG2 TRPS1 CCDC81 RSPH3 ATXN7L1 ARL9 TRIM16L

Weak evidence from PAR-CLIP, PMID 22100165 (36):
ZBTB10, LYSET, HAT1, ORMDL1, ANP32B, EPHA7, ALPK3, HLA-DQB2, TPR, FCHO2, ELAVL4, MTX3, GOLGA8A, CDKN2AIP, IL1RAP, FBXO40, MYEF2, GOLGA8B, CHML, S1PR2, LLPH, ADM, HNRNPA2B1, TMPRSS15, TMC5,
EPC2, ATAD5, MRAS, ABLIM1, CTNND1, ENAH, ZNRF2, OGT, FZD6, CWC27, USP9Y

Weak evidence from PAR-CLIP, PMID 23446348 (45):
- LYPD6 (LY6/PLAUR domain containing 6)
- GXYLT1 (glucoside xylosyltransferase 1)
- ZNF652 (zinc finger protein 652)
- IKZF4 (IKAROS family zinc finger 4)
- TARDBP (TAR DNA binding protein)
- TRPM6 (transient receptor potential cation channel subfamily M member 6)
- IRF2BP2 (interferon regulatory factor 2 binding protein 2)
- SHMT1 (serine hydroxymethyltransferase 1)
- NLK (nemo like kinase)
- TPPP (tubulin polymerization promoting protein)
- MYBPC1 (myosin binding protein C1)
- EN2 (engrailed homeobox 2)
- PPP2CA (protein phosphatase 2 catalytic subunit alpha)
- BTG3 (BTG anti-proliferation factor 3)
- HOXA5 (homeobox A5)
- GPR180 (G protein-coupled receptor 180)
- SOX4 (SRY-box transcription factor 4)
- KPNA3 (karyopherin subunit alpha 3)
- GAN (gigaxonin)
- CAPRIN1 (cell cycle associated protein 1)
- TMEM154 (transmembrane protein 154)
- DLC1 (DLC1 Rho GTPase activating protein)
- OBI1 (ORC ubiquitin ligase 1)
- PMAIP1 (phorbol-12-myristate-13-acetate-induced protein 1)
- GUCD1 (guanylyl cyclase domain containing 1)
- RPL18 (ribosomal protein L18)
- PFN2 (profilin 2)
- GALK2 (galactokinase 2)
- PLEKHG3 (pleckstrin homology and RhoGEF domain containing G3)
- RARB (retinoic acid receptor beta)
- OSTF1 (osteoclast stimulating factor 1)
- RPL5 (ribosomal protein L5)
- MSANTD4 (Myb/SANT DNA binding domain containing 4 with coiled-coils)
- LSM8 (LSM8 homolog, U6 small nuclear RNA associated)
- WASL (WASP like actin nucleation promoting factor)
- LARP1 (La ribonucleoprotein 1, translational regulator)
- USP6NL (USP6 N-terminal like)
- SMAD4 (SMAD family member 4)
- GSR (glutathione-disulfide reductase)
- CALM1 (calmodulin 1)
- TRA2B (transformer 2 beta homolog)
- GLO1 (glyoxalase I)
- PSAT1 (phosphoserine aminotransferase 1)
- DCAF4L1 (DDB1 and CUL4 associated factor 4 like 1)
- RCC1 (regulator of chromosome condensation 1)

Weak evidence from PAR-CLIP, PMID 23592263 (40):
ANKRD40, BICD2, CALCR, CCDC6, CEP20, COIL, CPNE3, DCTN4, DNAJB9, DPY19L1, EEIG2, FGF2, FXN, FXR1, HLA-DRA, HMGN2, KDELR1, LYN, METTL21A, MT1E, MT2A, NUCB2, PPP1CC, REST, RREB1,
SET, SF3A1, SGK1, SLC25A36, SLC7A5, SPATA13, SPOPL, STARD7, TGIF1, THBS1, UBE2G1, UHMK1, ZFHX3, ZIC5, ZNF460

Weak evidence from PAR-CLIP, PMID 24398324 (6):
- AGO2 (argonaute RISC catalytic component 2)
- CPEB2 (cytoplasmic polyadenylation element binding protein 2)
- NCOA3 (nuclear receptor coactivator 3)
- RPS6KB1 (ribosomal protein S6 kinase B1)
- SLC5A6 (solute carrier family 5 member 6)
- ZDHHC21 (zDHHC palmitoyltransferase 21)

Weak evidence from PAR-CLIP, PMID 26701625 (3):
ELK4 GRK2 PSME3

Weak evidence from PAR-CLIP, PMID 27292025 (57):
- ARHGAP29 (Rho GTPase activating protein 29)
- ARHGEF26 (Rho guanine nucleotide exchange factor 26)
- ARL5C (ARF like GTPase 5C)
- ATP5MC3 (ATP synthase membrane subunit c locus 3)
- CC2D1B (coiled-coil and C2 domain containing 1B)
- CD3D (CD3 delta subunit of T-cell receptor complex)
- CDKL2 (cyclin dependent kinase like 2)
- CEP43 (centrosomal protein 43)
- CNNM3 (cyclin and CBS domain divalent metal cation transport mediator 3)
- CRK (CRK proto-oncogene, adaptor protein)
- DPPA4 (developmental pluripotency associated 4)
- DSC3 (desmocollin 3)
- FAT3 (FAT atypical cadherin 3)
- FKBP5 (FKBP prolyl isomerase 5)
- GON7 (GON7 subunit of KEOPS complex)
- GRK4 (G protein-coupled receptor kinase 4)
- GRSF1 (G-rich RNA sequence binding factor 1)
- GRWD1 (glutamate rich WD repeat containing 1)
- HSD17B12 (hydroxysteroid 17-beta dehydrogenase 12)
- IER5 (immediate early response 5)
- KCNE4 (potassium voltage-gated channel subfamily E regulatory subunit 4)
- KPNA4 (karyopherin subunit alpha 4)
- LUZP2 (leucine zipper protein 2)
- MAPRE3 (microtubule associated protein RP/EB family member 3)
- MED29 (mediator complex subunit 29)
- MEIS1 (Meis homeobox 1)
- MLF2 (myeloid leukemia factor 2)
- MON2 (MON2 regulator of endosome-to-Golgi trafficking)
- NCBP3 (nuclear cap binding subunit 3)
- NCKIPSD (NCK interacting protein with SH3 domain)
- NDST3 (N-deacetylase and N-sulfotransferase 3)
- NFE2L1 (NFE2 like bZIP transcription factor 1)
- OTULIN (OTU deubiquitinase with linear linkage specificity)
- PCCB (propionyl-CoA carboxylase subunit beta)
- PGAP1 (post-GPI attachment to proteins inositol deacylase 1)
- PON1 (paraoxonase 1)
- POU2F3 (POU class 2 homeobox 3)
- PROSER2 (proline and serine rich 2)
- PROSER3 (proline and serine rich 3)
- PURA (purine rich element binding protein A)
- QSER1 (glutamine and serine rich 1)
- RAB5B (RAB5B, member RAS oncogene family)
- RAP1A (RAP1A, member of RAS oncogene family)
- RIPPLY3 (ripply transcriptional repressor 3)
- RPL12 (ribosomal protein L12)
- RPS24 (ribosomal protein S24)
- SFXN1 (sideroflexin 1)
- SP140L (SP140 like nuclear body protein)
- SRP19 (signal recognition particle 19)
- TMED4 (transmembrane p24 trafficking protein 4)
- TMEM250 (transmembrane protein 250)
- TNFRSF10B (TNF receptor superfamily member 10b)
- TPGS1 (tubulin polyglutamylase complex subunit 1)
- WDR76 (WD repeat domain 76)
- ZBTB8A (zinc finger and BTB domain containing 8A)
- ZMAT2 (zinc finger matrin-type 2)
- ZNF124 (zinc finger protein 124)
